Data on one enzyme class from the literature (BRENDA)
Reaction: UDP-alpha-D-xylose + an anthocyanidin 3-O-beta-D-glucoside = UDP + an anthocyanidin 3-O-beta-D-sambubioside

Natural substrates and products:
- UDP-alpha-D-xylose + cyanidin 3-O-(6-O-(4-coumaroyl))-beta-D-glucoside -> UDP + cyanidin 3-O-(6-O-(4-coumaroyl))-beta-D-sambubioside; Matthiola incana [Teusch 1986]
- UDP-alpha-D-xylose + cyanidin 3-O-(6-O-caffeoyl)-beta-D-glucoside -> UDP + cyanidin 3-O-(6-O-caffeoyl)-beta-D-sambubioside; Matthiola incana [Teusch 1986]
- UDP-alpha-D-xylose + cyanidin 3-O-beta-D-glucoside -> UDP + cyanidin 3-O-beta-D-sambubioside; Matthiola incana, Arabidopsis thaliana [Teusch 1986, Yonekura-Sakakibara 2012]
- UDP-alpha-D-xylose + delphinidin 3-O-beta-D-glucoside -> UDP + delphinidin 3-O-beta-D-sambubioside; Matthiola incana [Teusch 1986]
- UDP-alpha-D-xylose + pelargonidin 3-O-beta-D-glucoside -> UDP + pelargonidin 3-O-beta-D-sambubioside; Matthiola incana [Teusch 1986]

Substrates and products:
- UGT79B1 recognizes 3-O-glucosylated anthocyanidins/flavonols and UDP-xylose, but not 3,5-O-diglucosylated anthocyanidins, substrate specificity, overview. No activity with cyanidin 3-O-rhamnoside, cyanidin 3,5-O-diglucoside, cyanidin 3-O-6''-O-4-coumaroylglucoside-5-O-glucoside, cyanidin 3-O-6''-O-p-coumaroylglucoside, kaempferol 3-O-rhanoside, and kaempferol 3-O-glucoside-7-O-rhamnoside. The enzyme is absolutely specific for UDP-xylose as donar substrate, no activity with UDP-arabinose, UDP-galactose, UDP-glucose, UDP-glucuronic acid, and UDP-rhamnose; Arabidopsis thaliana [Yonekura-Sakakibara 2012]
- enzyme converts cyanidin 3-O-glucoside to cyanidin 3-O-xylosyl(1-2)glucoside. Enzyme recognizes 3-O-glucosylated anthocyanidins/flavonols and uridine diphosphate (UDP)-xylose; Arabidopsis thaliana [Yonekura-Sakakibara 2012]
- UDP-alpha-D-xylose + cyanidin 3-O-alpha-L-rhamnosyl-(1->6)-beta-D-glucoside -> UDP + cyanidin 3-O-beta-D-xylosyl-(1->2)-alpha-L-rhamnosyl-(1->6)-beta-D-glucoside; Arabidopsis thaliana [Yonekura-Sakakibara 2012]
- UDP-alpha-D-xylose + delphinidin 3-O-beta-D-glucoside -> UDP + delphinidin 3-O-beta-D-sambubioside; Arabidopsis thaliana [Yonekura-Sakakibara 2012]
- UDP-alpha-D-xylose + kaempferol 3-O-alpha-L-rhamnosyl-(1->6)-beta-D-glucoside -> UDP + kaempferol 3-O-beta-D-xylosyl-(1->2)-[alpha-L-rhamnosyl-(1->6)]-beta-D-glucoside; Arabidopsis thaliana [Yonekura-Sakakibara 2012]
- UDP-alpha-D-xylose + kaempferol 3-O-beta-D-glucoside -> UDP + kaempferol 3-O-beta-D-xylosyl-(1->2)-beta-D-glucoside (best substrate); Arabidopsis thaliana [Yonekura-Sakakibara 2012]
- UDP-alpha-D-xylose + pelargonidin 3-O-beta-D-glucoside -> UDP + pelargonidin 3-O-beta-D-sambubioside; Arabidopsis thaliana [Yonekura-Sakakibara 2012]
- UDP-alpha-D-xylose + quercetin 3-O-beta-D-glucoside -> UDP + quercetin 3-O-beta-D-sambubioside; Arabidopsis thaliana [Yonekura-Sakakibara 2012]
- UDP-D-xylose + cyanidin 3-O-(alpha-L-rhamnosyl-(1->6)-beta-D-glucoside) -> UDP + cyanidin 3-O-(beta-D-xylosyl-1(->2)[alpha-L-rhamnosyl-(1->6)]-beta-D-glucoside); Arabidopsis thaliana [Yonekura-Sakakibara 2012]
- UDP-D-xylose + cyanidin 3-O-beta-D-glucoside -> UDP + cyanidin 3-O-(beta-D-xylosyl-(1->2)-beta-D-glucoside); Arabidopsis thaliana [Yonekura-Sakakibara 2012]
- UDP-D-xylose + delphinidin 3-O-beta-D-glucoside -> UDP + delphinidin 3-O-(beta-D-xylosyl-(1->2)-beta-D-glucoside); Arabidopsis thaliana [Yonekura-Sakakibara 2012]
- UDP-D-xylose + kaempferol 3-O-alpha-L-rhamnosyl-(1->6)-beta-D-glucoside -> UDP + kaempferol 3-O-(beta-D-xylosyl-(1->2)[alpha-L-rhamnosyl-(1->6)]-beta-D-glucoside); Arabidopsis thaliana [Yonekura-Sakakibara 2012]
- UDP-D-xylose + kaempferol 3-O-beta-D-glucoside -> UDP + kaempferol 3-O-(beta-D-xylosyl-(1->2)-beta-D-glucoside); Arabidopsis thaliana [Yonekura-Sakakibara 2012]
- UDP-D-xylose + pelargonidin 3-O-beta-D-glucoside -> UDP + pelargonidin 3-O-(beta-D-xylosyl-(1->2)-beta-D-glucoside); Arabidopsis thaliana [Yonekura-Sakakibara 2012]
- UDP-D-xylose + quercetin 3-O-beta-D-glucoside -> UDP + quercetin 3-O-(beta-D-xylosyl-(1->2)-beta-D-glucoside); Arabidopsis thaliana [Yonekura-Sakakibara 2012]

Metals and ions:
- Ca2+ (activates 30% at 0.1 mM); Matthiola incana [Teusch 1986]

Inhibitors (-):
- no effect by 4-chloromercuribenzoate at 0.02 mM; Matthiola incana [Teusch 1986]
- CoCl2 (57% inhibition at 0.1 mM); Matthiola incana [Teusch 1986]
- CuSO4 (81% inhibition at 0.1 mM); Matthiola incana [Teusch 1986]
- diethyldicarbonate (35% inhibition at 0.1 mM); Matthiola incana [Teusch 1986]
- diethyldithiocarbamate (23% inhibition at 0.2 mM); Matthiola incana [Teusch 1986]
- EDTA (38% inhibition at 0.2 mM); Matthiola incana [Teusch 1986]
- ethyleneglycolmonoethylether (complete inhibition); Matthiola incana [Teusch 1986]
- FeSO4 (77% inhibition at 0.1 mM); Matthiola incana [Teusch 1986]
- KCN (13% inhibition at 0.1 mM); Matthiola incana [Teusch 1986]
- MgCl2 (9% inhibition at 0.1 mM); Matthiola incana [Teusch 1986]
- MnCl2 (4% inhibition at 0.1 mM); Matthiola incana [Teusch 1986]
- ZnCl2 (64% inhibition at 0.1 mM); Matthiola incana [Teusch 1986]
- ZnSO4 (44% inhibition at 0.1 mM); Matthiola incana [Teusch 1986]

Function:
- evolution (flavonoid UGT phylogenetic tree, UGT79B1 belongs to a cluster in which UGTs transfer a glycosyl group to a sugar moiety of flavonoid glycosides); Arabidopsis thaliana [Yonekura-Sakakibara 2012]
- malfunction (anthocyanin is drastically reduced in ugt79b1 knockout mutants); Arabidopsis thaliana [Yonekura-Sakakibara 2012]

Source tissue:
- flower (the enzyme activity is regulated during bud and flower development, overview); Matthiola incana [Teusch 1986]
- flower bud (the enzyme activity is regulated during bud and flower development, overview); Matthiola incana [Teusch 1986]
- petal; Matthiola incana [Teusch 1986]

Variants:
- construction of transposon insertion mutants of UGT79B1; Arabidopsis thaliana [Yonekura-Sakakibara 2012]

pH optimum:
- 6.5; Arabidopsis thaliana [Yonekura-Sakakibara 2012]
- 6.5 (assay at); Matthiola incana [Teusch 1986]
- 7.5 (assay at); Arabidopsis thaliana [Yonekura-Sakakibara 2012]

Temperature optimum:
- 25 °C (assay at); Matthiola incana [Teusch 1986]
- 30 °C (assay at); Arabidopsis thaliana [Yonekura-Sakakibara 2012]

Cloning:
- gene ugt79b1, DNA and amino acid sequence determination and analysis, expression analysis and phylogenetic analysis, recombinant expression as His-tagged protein in Escherichia coli; Arabidopsis thaliana [Yonekura-Sakakibara 2012]
- recombinantly expressed as a His-tagged fusion protein; Arabidopsis thaliana [Yonekura-Sakakibara 2012]

Purification:
- recombinant His-tagged enzyme from Escherichia coli; Arabidopsis thaliana [Yonekura-Sakakibara 2012]

Enzyme: EC 2.4.2.51: anthocyanidin 3-O-glucoside 2'''-O-xylosyltransferase.
Class: Transferases > Glycosyltransferases > Pentosyltransferases
Synonyms: anthocyanin 3-O-glucoside: 2''-O-xylosyltransferase, UGT79B1, uridine 5'-diphosphate-xylose:anthocyanidin 3-O-glucose-xylosyltransferase
MetaCyc pathways: anthocyanidin acylglucoside and acylsambubioside biosynthesis; anthocyanidin modification (Arabidopsis); anthocyanidin sambubioside biosynthesis
KEGG pathways: Flavone and flavonol biosynthesis
Protein:
- line 06; Matthiola incana [Teusch 1986]
- A3G2XYLT (Q9LVW3) (A3G2XYLT (Q9LVW3): gene ugt79b1); Arabidopsis thaliana [Yonekura-Sakakibara 2012]
Names used:
- anthocyanin 3-O-glucoside: 2''-O-xylosyltransferase; Arabidopsis thaliana [Yonekura-Sakakibara 2012]
- UGT79B1; Matthiola incana, Arabidopsis thaliana [Teusch 1986, Yonekura-Sakakibara 2012]
- uridine 5'-diphosphate-xylose:anthocyanidin 3-O-glucose-xylosyltransferase; Matthiola incana [Teusch 1986]

References:
[Teusch 1986] Teusch, M. Uridine 5'-diphosphate-xylose:anthocyanidin 3-O-glucose-xylosyltransferase from petals of Matthiola incana R.Br (1986), Planta, 169, 559-563.
[Yonekura-Sakakibara 2012] Yonekura-Sakakibara, K.; Fukushima, A.; Nakabayashi, R.; Hanada, K.; Matsuda, F.; Sugawara, S.; Inoue, E.; Kuromori, T.; Ito, T.; Shinozaki, K.; Wangwattana, B.; Yamazaki, M.; Saito, K. Two glycosyltransferases involved in anthocyanin modification delineated by transcriptome independent component analysis in Arabidopsis thaliana (2012), Plant J., 69, 154-167.